9,10-Anthracenediol (cpd14925) in ModelSEED biochemistry

formula C14H10O2, charge 0, mass 210.0; SMILES Oc1c2ccccc2c(O)c2ccccc12; InChIKey PCFMUWBCZZUMRX-UHFFFAOYSA-N

Synonyms: 9,10-Dihydroxyanthracene

KEGG C16206

Formed in:
- Anthracene-9,10-dihydrodiol => 2 H+ + 9,10-Anthracenediol (rxn07502, EC 1.1.-.-)
Consumed in:
- 9,10-Anthracenediol <=> 2 H+ + 9,10-Anthraquinone (rxn07503)